NF2 (neurofibromin 2 (merlin))
Signalling relations curated in SPIKE. Organism: Homo sapiens.

Interacts with: TAF1 (IP) [PMID 16713569]; TARBP2 (IP) [PMID 16189514]; ATP1A3 (IP) [PMID 16713569]; CD44 (IP) [PMID 16189514]; HGS (IP) [PMID 16713569]; EZR (IP) [PMID 16189514]; NHERF1 (Y2H) [PMID 15467741]; PPFIA1 (IP) [PMID 16713569]; GTPBP4 (IP) [PMID 17210637]; EPB41L3 (IP) [PMID 16713569]; DTNA (IP) [PMID 16713569]; MED28 (Y2H) [PMID 15467741]